A drug

Properties
  Type: Cellular therapy product

Efficacy
  Antidiabetic

Diseases
  Type 1 diabetes

The drug described above: Donislecel (USAN)
KEGG drug D12634
Also called: Lantidra (TN)

Products
  LANTIDRA (CellTrans)

Classification
  Anatomical Therapeutic Chemical (ATC) classification > A ALIMENTARY TRACT AND METABOLISM > A10 DRUGS USED IN DIABETES > A10X OTHER DRUGS USED IN DIABETES > A10XX Other drugs used in diabetes > A10XX02 Donislecel
  New drug approvals in the USA [br08319.html] > Cellular and gene therapy products
  New drug approvals in the USA, Europe and Japan [br08328.html] > Approval dates by FDA, EMA and PMDA

Comment
  Therapy for allogeneic pancreatic islet cell
  ATC code: A10XX02
  Product: D12634<US>

Cross-references
  PubChem: 497621047
